Organism: Clarkia mildrediae

Sub-pathway: D-glyceraldehyde 3-phosphate and glycerone phosphate from D-glucose
Step 2 of 4: Glucose-6-phosphate isomerase, cytosolic 1, gene PGIC1, UniProt P54237, EC 5.3.1.9
  alpha-D-glucose 6-phosphate = beta-D-fructose 6-phosphate [RHEA:11816]
  Location: Cytoplasm

Pathway: glycolysis (carbohydrate degradation) in Clarkia mildrediae.
